GATA1 (Homo sapiens): relations recorded in Comparative Toxicogenomics Database
This database curates links between chemicals and genes. Its gene-to-gene pairs are inferred by rule, often only because both genes are linked to the same chemical, so the cited papers may not show a direct effect.

GATA1 has its expression controlled by EPO [PMID 21915944]; KITLG [PMID 21915944]; THPO.
GATA1 has its state changed by ABCB1 [PMID 14623254, 15861398]; ABCG2 [PMID 14623254, 19232821]; AKR1B1 [PMID 14623254, 37257577]; CYP2D6 [PMID 21402134, 37329354]; CYP2E1 [PMID 15051535, 37329354]; CYP3A4 [PMID 21402134, 37329354]; CYP3A5 [PMID 21402134, 37329354]; MPO [PMID 1666626, 37329354]; SLC22A4 [PMID 14623254, 37453608]; SLC22A5 [PMID 14623254, 37453608]; SLC29A4 [PMID 14623254, 37453608]; SLC9A1 [PMID 14623254].
GATA1 is affected by 2,3,7,8-tetrachlorodibenzodioxine [PMID 12377990]; 4,4'-sulfonyldiphenol [PMID 31601247]; 5-aza-2'-deoxycytidine [PMID 17185465, 23973255]; Anagrelide [PMID 20586925]; Arsenic [PMID 33149232]; Arsenic Trioxide [PMID 16360329]; CGP 52608 [PMID 28238834]; Chebulinic acid [PMID 14769215]; L-ascorbic acid [PMID 16443354]; N-acetyl-L-cysteine [PMID 10656287]; Tellimagrandin I [PMID 14757314]; aclacinomycin A [PMID 10656287, 14623254]; aflatoxin B1 [PMID 27153756]; all-trans-retinoic acid [PMID 16443354]; anagrelide [PMID 20586925]; arsenite(3-) [PMID 23974009]; benzene-1,2,4-triol [PMID 21414390, 30327826]; benzo[a]pyrene [PMID 27901495]; butyric acid [PMID 10656287, 14757314]; catechol [PMID 23022512, 28552822]; cobalt dichloride [PMID 22941251]; doxorubicin [PMID 14623254, 17097070]; hemin [PMID 21414390, 23973255, 28552822, 37329354]; hydroquinone [PMID 21414390, 23973255, 37329354]; lysophosphatidic acid [PMID 21915944].
GATA1 is affected by phenol [PMID 21414390, 23973255]; phorbol 13-acetate 12-myristate [PMID 14623254]; pomalidomide [PMID 15292067]; pyrrolidine dithiocarbamate [PMID 10656287]; quercetin [PMID 10656287, 21915944]; trichostatin A [PMID 17185465]; valproic acid [PMID 29154799]; vorinostat [PMID 28963909]; zidovudine [PMID 8599995, 10651068].
GATA1 is in a complex with GSTP1; HBA1; HBD; HBG1; RORA; ZFPM1.